EC 3.5.1.88: peptide deformylase (BRENDA) (part 6 of 12)
Reaction: formyl-L-methionyl peptide + H2O = formate + methionyl peptide

Amero, C.D.; Byerly, D.W.; McElroy, C.A.; Simmons, A.; Foster, M.P. Ligand-induced changes in the structure and dynamics of Escherichia coli peptide deformylase (2009), Biochemistry, 48, 7595-7607.
Organisms: Escherichia coli
Protein: def (P0A6K3)
Natural substrates and products: N-formyl-L-methionine-polypeptide + H2O -> formate + L-methionine-polypeptide
Metals and ions: Fe2+ (the native metal in Escherichia coli PDF is iron)
Inhibitors (-): actinonin (i.e. 3-[(1-[[2-(hydroxymethyl)-1-pyrrolidinyl]carbonyl]-2-methylpropyl)carbamoyl]octanohydroxamic acid, a naturally occurring potent PDF inhibitor)
Function: physiological function (PDF is an essential and highly conserved enzyme that functions in protein maturation by removing the N-formyl group from the methionine of nascently synthesized polypeptides)
Names used: Escherichia coli

Berg, A.K.; Yu, Q.; Qian, S.Y.; Haldar, M.K.; Srivastava, D.K. Solvent-assisted slow conversion of a dithiazole derivative produces a competitive inhibitor of peptide deformylase (2010), Biochim. Biophys. Acta, 1804, 704-713.
Organisms: Escherichia coli
Protein: def (P0A6K3)
Natural substrates and products: N-formyl-L-methionine-polypeptide + H2O -> formate + L-methionine-polypeptide
Substrates and products: N-formyl-L-Met-L-Leu-4-nitroanilide + H2O -> formate + L-Met-L-Leu-4-nitroanilide
Metals and ions: Ni2+ (enzyme resident cofactor)
Inhibitors (-): 2-amino-5-mercapto-1,3,4-thiadiazole (slow-binding inhibitor of PDF when dissolved only in dimethylformamide, but not in any other solvent, and aged (via the formation of a disulfide bond) to a dimeric form)
Ki: 0.17 mM for 2-amino-5-mercapto-1,3,4-thiadiazole (in 50 mM potassium phosphate buffer, pH 7.0, temperature not specified in the publication)
KM: 0.052 mM for N-formyl-L-Met-L-Leu-4-nitroanilide (in 50 mM potassium phosphate buffer, pH 7.0, temperature not specified in the publication)
Names used: Escherichia coli

Shi, W.; Duan, Y.; Qian, Y.; Li, M.; Yang, L.; Hu, W. Design, synthesis, and antibacterial activity of 2,5-dihydropyrrole formyl hydroxyamino derivatives as novel peptide deformylase inhibitors (2010), Bioorg. Med. Chem. Lett., 20, 3592-3595.
Organisms: Escherichia coli, Staphylococcus aureus, Staphylococcus epidermidis
Inhibitors (-): (2S)-1-[(2R)-2-[[formyl(hydroxy)amino]methyl]hexanoyl]-N-(4-methoxyphenyl)-2,5-dihydro-1H-pyrrole-2-carboxamide [Escherichia coli, Staphylococcus aureus, Staphylococcus epidermidis]; (2S)-1-[(2R)-2-[[formyl(hydroxy)amino]methyl]hexanoyl]-N-(4-nitrophenyl)-2,5-dihydro-1H-pyrrole-2-carboxamide [Escherichia coli, Staphylococcus aureus, Staphylococcus epidermidis]; (2S)-1-[(2R)-2-[[formyl(hydroxy)amino]methyl]hexanoyl]-N-(5-methyl-1,3-thiazol-2-yl)-2,5-dihydro-1H-pyrrole-2-carboxamide [Escherichia coli, Staphylococcus aureus, Staphylococcus epidermidis]; (2S)-1-[(2R)-2-[[formyl(hydroxy)amino]methyl]hexanoyl]-N-(pyridin-2-yl)-2,5-dihydro-1H-pyrrole-2-carboxamide [Escherichia coli, Staphylococcus aureus, Staphylococcus epidermidis]; (2S)-1-[(2R)-2-[[formyl(hydroxy)amino]methyl]hexanoyl]-N-phenyl-2,5-dihydro-1H-pyrrole-2-carboxamide [Escherichia coli, Staphylococcus aureus, Staphylococcus epidermidis]; (2S)-1-[(2R)-2-[[formyl(hydroxy)amino]methyl]hexanoyl]-N-[(1R)-1-phenylethyl]-2,5-dihydro-1H-pyrrole-2-carboxamide [Escherichia coli, Staphylococcus aureus, Staphylococcus epidermidis]; (2S)-1-[(2R)-2-[[formyl(hydroxy)amino]methyl]hexanoyl]-N-[(1S)-1-phenylethyl]-2,5-dihydro-1H-pyrrole-2-carboxamide [Escherichia coli, Staphylococcus aureus, Staphylococcus epidermidis]; (2S)-1-[(2R)-2-[[formyl(hydroxy)amino]methyl]hexanoyl]-N-[5-(trifluoromethyl)-1,3,4-thiadiazol-2-yl]-2,5-dihydro-1H-pyrrole-2-carboxamide [Escherichia coli, Staphylococcus aureus, Staphylococcus epidermidis]; (2S)-N-(2-bromophenyl)-1-[(2R)-2-[[formyl(hydroxy)amino]methyl]hexanoyl]-2,5-dihydro-1H-pyrrole-2-carboxamide [Escherichia coli, Staphylococcus aureus, Staphylococcus epidermidis]; (2S)-N-(2-chlorophenyl)-1-[(2R)-2-[[formyl(hydroxy)amino]methyl]hexanoyl]-2,5-dihydro-1H-pyrrole-2-carboxamide [Escherichia coli, Staphylococcus aureus, Staphylococcus epidermidis]; (2S)-N-(3-bromophenyl)-1-[(2R)-2-[[formyl(hydroxy)amino]methyl]hexanoyl]-2,5-dihydro-1H-pyrrole-2-carboxamide [Escherichia coli, Staphylococcus aureus, Staphylococcus epidermidis]; (2S)-N-(4-bromophenyl)-1-[(2R)-2-[[formyl(hydroxy)amino]methyl]hexanoyl]-2,5-dihydro-1H-pyrrole-2-carboxamide [Escherichia coli, Staphylococcus aureus, Staphylococcus epidermidis]; (2S)-N-(4-chlorophenyl)-1-[(2R)-2-[[formyl(hydroxy)amino]methyl]hexanoyl]-2,5-dihydro-1H-pyrrole-2-carboxamide [Escherichia coli, Staphylococcus aureus, Staphylococcus epidermidis]; (2S)-N-(4-fluorophenyl)-1-[(2R)-2-[[formyl(hydroxy)amino]methyl]hexanoyl]-2,5-dihydro-1H-pyrrole-2-carboxamide [Escherichia coli, Staphylococcus aureus, Staphylococcus epidermidis]; (2S)-N-(5-fluoro-1-oxidopyridin-2-yl)-1-[(2R)-2-[[formyl(hydroxy)amino]methyl]hexanoyl]-2,5-dihydro-1H-pyrrole-2-carboxamide [Escherichia coli, Staphylococcus aureus, Staphylococcus epidermidis]; (2S)-N-(5-fluoropyridin-2-yl)-1-[(2R)-2-[[formyl(hydroxy)amino]methyl]hexanoyl]-2,5-dihydro-1H-pyrrole-2-carboxamide [Escherichia coli, Staphylococcus aureus, Staphylococcus epidermidis]; (2S)-N-cyclopropyl-1-[(2R)-2-[[formyl(hydroxy)amino]methyl]hexanoyl]-2,5-dihydro-1H-pyrrole-2-carboxamide [Escherichia coli, Staphylococcus aureus, Staphylococcus epidermidis]; actinonin [Escherichia coli, Staphylococcus aureus, Staphylococcus epidermidis]; BB83698 [Escherichia coli, Staphylococcus aureus, Staphylococcus epidermidis]; LBM415 [Escherichia coli, Staphylococcus aureus, Staphylococcus epidermidis]; N-hydroxy-N-[(2R)-2-[[(2S)-2-(morpholin-4-ylcarbonyl)-2,5-dihydro-1H-pyrrol-1-yl]carbonyl]hexyl]formamide [Escherichia coli, Staphylococcus aureus, Staphylococcus epidermidis]
Names used: Staphylococcus aureus []; Escherichia coli []; Staphylococcus epidermidis []

Lee, S.K.; Choi, K.H.; Lee, S.J.; Suh, S.W.; Kim, B.M.; Lee, B.J. Peptide deformylase inhibitors with retro-amide scaffold: synthesis and structure-activity relationships (2010), Bioorg. Med. Chem. Lett., 20, 4317-4319.
Organisms: Pseudomonas aeruginosa
Protein: def (Q9I7A8)
Natural substrates and products: N-formyl-L-methionine-polypeptide + H2O -> formate + L-methionine-polypeptide
Inhibitors (-): 1-[(2-methoxyphenyl)carbamoyl]prolyl-N2-(cyclopentylmethyl)-N-hydroxyglycinamide; 3-methyl-N-(1,3-thiazol-2-ylcarbamoyl)-L-valyl-N2-(cyclopentylmethyl)-N-hydroxyglycinamide; 3-methyl-N-(2-methylpropanoyl)-L-valyl-N2-(cyclopentylmethyl)-N-hydroxyglycinamide; 3-methyl-N-(morpholin-4-ylcarbonyl)-L-valyl-N2-(cyclopentylmethyl)-N-hydroxyglycinamide; 3-methyl-N-(phenylcarbamoyl)-L-valyl-N2-(cyclopentylmethyl)-N-hydroxyglycinamide; 3-methyl-N-(piperidin-1-ylcarbonyl)-L-valyl-N2-(cyclopentylmethyl)-N-hydroxyglycinamide; 3-methyl-N-(pyridin-2-ylcarbamoyl)-L-valyl-N2-(cyclopentylmethyl)-N-hydroxyglycinamide; 3-methyl-N-(pyridin-3-ylcarbamoyl)-L-valyl-N2-(cyclopentylmethyl)-N-hydroxyglycinamide; 3-methyl-N-(pyridin-4-ylcarbamoyl)-L-valyl-N2-(cyclopentylmethyl)-N-hydroxyglycinamide; 3-methyl-N-(thiophen-2-ylcarbonyl)-L-valyl-N2-(cyclopentylmethyl)-N-hydroxyglycinamide; 3-methyl-N-[methyl(phenyl)carbamoyl]-L-valyl-N2-(cyclopentylmethyl)-N-hydroxyglycinamide; actinonin (a naturally occurring PDF inhibitor); N-(2-methoxybenzoyl)-3-methyl-L-valyl-N2-(cyclopentylmethyl)-N-hydroxyglycinamide; N-(cyclohexylcarbamoyl)-3-methyl-L-valyl-N2-(cyclopentylmethyl)-N-hydroxyglycinamide; N-benzoyl-3-methyl-L-valyl-N2-(cyclopentylmethyl)-N-hydroxyglycinamide; N-[(2-methoxyethyl)carbamoyl]-3-methyl-L-valyl-N2-(cyclopentylmethyl)-N-hydroxyglycinamide; N-[(2-methoxyphenyl)carbamoyl]-3-methyl-L-valyl-N-hydroxy-N2-(3-methylbutyl)glycinamide; N-[(2-methoxyphenyl)carbamoyl]-3-methyl-L-valyl-N2-(2-cyclopentylethyl)-N-hydroxyglycinamide; N-[(2-methoxyphenyl)carbamoyl]-3-methyl-L-valyl-N2-(cyclobutylmethyl)-N-hydroxyglycinamide; N-[(2-methoxyphenyl)carbamoyl]-3-methyl-L-valyl-N2-(cyclopentylmethyl)-N-hydroxyglycinamide; N-[(2-methoxyphenyl)carbamoyl]-3-methyl-L-valyl-N2-(cyclopropylmethyl)-N-hydroxyglycinamide; N-[(2-methoxyphenyl)carbamoyl]alanyl-N2-(cyclopentylmethyl)-N-hydroxyglycinamide; N-[(2-methoxyphenyl)carbamoyl]leucyl-N2-(cyclopentylmethyl)-N-hydroxyglycinamide; N-[(2-methoxyphenyl)carbamoyl]norleucyl-N2-(cyclopentylmethyl)-N-hydroxyglycinamide; N-[(2-methoxyphenyl)carbamoyl]phenylalanyl-N2-(cyclopentylmethyl)-N-hydroxyglycinamide; N-[(2-methoxyphenyl)carbamoyl]valyl-N2-(cyclopentylmethyl)-N-hydroxyglycinamide
IC50: 0.000011 mM for N-(2-methoxybenzoyl)-3-methyl-L-valyl-N2-(cyclopentylmethyl)-N-hydroxyglycinamide (pH and temperature not specified in the publication); 0.000013 mM for N-[(2-methoxyphenyl)carbamoyl]-3-methyl-L-valyl-N2-(cyclobutylmethyl)-N-hydroxyglycinamide (pH and temperature not specified in the publication); 0.000013 mM for N-[(2-methoxyphenyl)carbamoyl]valyl-N2-(cyclopentylmethyl)-N-hydroxyglycinamide (pH and temperature not specified in the publication); 0.000015 mM for N-[(2-methoxyphenyl)carbamoyl]-3-methyl-L-valyl-N2-(cyclopropylmethyl)-N-hydroxyglycinamide (pH and temperature not specified in the publication); 0.000017 mM for 3-methyl-N-(phenylcarbamoyl)-L-valyl-N2-(cyclopentylmethyl)-N-hydroxyglycinamide (pH and temperature not specified in the publication); 0.000019 mM for 3-methyl-N-(thiophen-2-ylcarbonyl)-L-valyl-N2-(cyclopentylmethyl)-N-hydroxyglycinamide (pH and temperature not specified in the publication); 0.000021 mM for N-[(2-methoxyphenyl)carbamoyl]-3-methyl-L-valyl-N-hydroxy-N2-(3-methylbutyl)glycinamide (pH and temperature not specified in the publication); 0.000028 mM for 3-methyl-N-(morpholin-4-ylcarbonyl)-L-valyl-N2-(cyclopentylmethyl)-N-hydroxyglycinamide (pH and temperature not specified in the publication); 0.000029 mM for N-[(2-methoxyphenyl)carbamoyl]-3-methyl-L-valyl-N2-(cyclopentylmethyl)-N-hydroxyglycinamide (pH and temperature not specified in the publication); 0.000031 mM for N-[(2-methoxyphenyl)carbamoyl]-3-methyl-L-valyl-N2-(2-cyclopentylethyl)-N-hydroxyglycinamide (pH and temperature not specified in the publication); 0.000032 mM for N-[(2-methoxyphenyl)carbamoyl]leucyl-N2-(cyclopentylmethyl)-N-hydroxyglycinamide (pH and temperature not specified in the publication); 0.000036 mM for N-[(2-methoxyphenyl)carbamoyl]norleucyl-N2-(cyclopentylmethyl)-N-hydroxyglycinamide (pH and temperature not specified in the publication); 0.000041 mM for N-benzoyl-3-methyl-L-valyl-N2-(cyclopentylmethyl)-N-hydroxyglycinamide (pH and temperature not specified in the publication); 0.000042 mM for N-[(2-methoxyethyl)carbamoyl]-3-methyl-L-valyl-N2-(cyclopentylmethyl)-N-hydroxyglycinamide (pH and temperature not specified in the publication); 0.000042 mM for N-[(2-methoxyphenyl)carbamoyl]alanyl-N2-(cyclopentylmethyl)-N-hydroxyglycinamide (pH and temperature not specified in the publication); 0.000043 mM for 3-methyl-N-(1,3-thiazol-2-ylcarbamoyl)-L-valyl-N2-(cyclopentylmethyl)-N-hydroxyglycinamide (pH and temperature not specified in the publication); 0.000047 mM for 3-methyl-N-(piperidin-1-ylcarbonyl)-L-valyl-N2-(cyclopentylmethyl)-N-hydroxyglycinamide (pH and temperature not specified in the publication); 0.000049 mM for 3-methyl-N-(pyridin-3-ylcarbamoyl)-L-valyl-N2-(cyclopentylmethyl)-N-hydroxyglycinamide (pH and temperature not specified in the publication); 0.00005 mM for 3-methyl-N-[methyl(phenyl)carbamoyl]-L-valyl-N2-(cyclopentylmethyl)-N-hydroxyglycinamide (pH and temperature not specified in the publication); 0.000052 mM for 3-methyl-N-(2-methylpropanoyl)-L-valyl-N2-(cyclopentylmethyl)-N-hydroxyglycinamide (pH and temperature not specified in the publication); 0.000054 mM for 3-methyl-N-(pyridin-2-ylcarbamoyl)-L-valyl-N2-(cyclopentylmethyl)-N-hydroxyglycinamide (pH and temperature not specified in the publication); 0.000055 mM for N-(cyclohexylcarbamoyl)-3-methyl-L-valyl-N2-(cyclopentylmethyl)-N-hydroxyglycinamide (pH and temperature not specified in the publication); 0.000061 mM for N-[(2-methoxyphenyl)carbamoyl]phenylalanyl-N2-(cyclopentylmethyl)-N-hydroxyglycinamide (pH and temperature not specified in the publication); 0.000065 mM for 3-methyl-N-(pyridin-4-ylcarbamoyl)-L-valyl-N2-(cyclopentylmethyl)-N-hydroxyglycinamide (pH and temperature not specified in the publication); 0.000116 mM for 1-[(2-methoxyphenyl)carbamoyl]prolyl-N2-(cyclopentylmethyl)-N-hydroxyglycinamide (pH and temperature not specified in the publication)
Names used: Pseudomonas aeruginosa

Sharma, A.; Khuller, G.K.; Sharma, S. Peptide deformylase--a promising therapeutic target for tuberculosis and antibacterial drug discovery (2009), Expert Opin. Ther. Targets, 13, 753-765.
Organisms: Bacillus subtilis, Bacteroides fragilis, Enterobacter cloacae, Enterococcus sp., Escherichia coli, Homo sapiens, Klebsiella pneumoniae, Moraxella catarrhalis, Mycobacterium tuberculosis, Mycobacterium tuberculosis variant bovis, Neisseria gonorrhoeae, Plasmodium falciparum, Pseudomonas aeruginosa, Staphylococcus aureus, Staphylococcus epidermidis, Stenotrophomonas maltophilia, Streptococcus pneumoniae
Natural substrates and products: N-formyl-L-methionine-polypeptide + H2O -> formate + L-methionine-polypeptide [Staphylococcus aureus, Bacillus subtilis, Escherichia coli, Homo sapiens, Enterobacter cloacae, Pseudomonas aeruginosa, Neisseria gonorrhoeae, Streptococcus pneumoniae, Klebsiella pneumoniae, Mycobacterium tuberculosis, Bacteroides fragilis, Moraxella catarrhalis, Staphylococcus epidermidis, Plasmodium falciparum, Mycobacterium tuberculosis variant bovis, Stenotrophomonas maltophilia, Enterococcus sp.]
Inhibitors (-): (2R)-N-[(3S)-2-[4-(1,3-benzodioxol-5-ylmethyl)piperazin-1-yl]-4,4-dimethylpent-1-en-3-yl]-2-[[formyl(hydroxy)amino]methyl]hexanamide [Homo sapiens, Mycobacterium tuberculosis]; actinonin [Bacillus subtilis, Bacteroides fragilis, Enterobacter cloacae, Enterococcus sp., Escherichia coli, Homo sapiens, Klebsiella pneumoniae, Moraxella catarrhalis, Mycobacterium tuberculosis, Mycobacterium tuberculosis variant bovis, Neisseria gonorrhoeae, Plasmodium falciparum, Pseudomonas aeruginosa, Staphylococcus aureus, Staphylococcus epidermidis, Stenotrophomonas maltophilia, Streptococcus pneumoniae]; BB-3497 [Bacillus subtilis, Bacteroides fragilis, Enterobacter cloacae, Enterococcus sp., Escherichia coli, Homo sapiens, Klebsiella pneumoniae, Moraxella catarrhalis, Mycobacterium tuberculosis, Mycobacterium tuberculosis variant bovis, Neisseria gonorrhoeae, Plasmodium falciparum, Pseudomonas aeruginosa, Staphylococcus aureus, Staphylococcus epidermidis, Stenotrophomonas maltophilia, Streptococcus pneumoniae]; BB-81384 [Bacillus subtilis, Bacteroides fragilis, Enterobacter cloacae, Enterococcus sp., Escherichia coli, Homo sapiens, Klebsiella pneumoniae, Moraxella catarrhalis, Mycobacterium tuberculosis, Mycobacterium tuberculosis variant bovis, Neisseria gonorrhoeae, Plasmodium falciparum, Pseudomonas aeruginosa, Staphylococcus aureus, Staphylococcus epidermidis, Stenotrophomonas maltophilia, Streptococcus pneumoniae]; BB-83698 [Bacillus subtilis, Bacteroides fragilis, Enterobacter cloacae, Enterococcus sp., Escherichia coli, Homo sapiens, Klebsiella pneumoniae, Moraxella catarrhalis, Mycobacterium tuberculosis, Mycobacterium tuberculosis variant bovis, Neisseria gonorrhoeae, Plasmodium falciparum, Pseudomonas aeruginosa, Staphylococcus aureus, Staphylococcus epidermidis, Stenotrophomonas maltophilia, Streptococcus pneumoniae]; tert-butyl 1-[(2R)-2-[2-(hydroxyamino)-2-oxoethyl]hexanoyl]-L-prolinate [Homo sapiens, Mycobacterium tuberculosis]; VIC-104959 (LBM415) [Bacillus subtilis, Bacteroides fragilis, Enterobacter cloacae, Enterococcus sp., Escherichia coli, Homo sapiens, Klebsiella pneumoniae, Moraxella catarrhalis, Mycobacterium tuberculosis, Mycobacterium tuberculosis variant bovis, Neisseria gonorrhoeae, Plasmodium falciparum, Pseudomonas aeruginosa, Staphylococcus aureus, Staphylococcus epidermidis, Stenotrophomonas maltophilia, Streptococcus pneumoniae]; VRC-3375 [Bacillus subtilis, Bacteroides fragilis, Enterobacter cloacae, Enterococcus sp., Escherichia coli, Homo sapiens, Klebsiella pneumoniae, Moraxella catarrhalis, Mycobacterium tuberculosis, Mycobacterium tuberculosis variant bovis, Neisseria gonorrhoeae, Plasmodium falciparum, Pseudomonas aeruginosa, Staphylococcus aureus, Staphylococcus epidermidis, Stenotrophomonas maltophilia, Streptococcus pneumoniae]; VRC-4307 [Bacillus subtilis, Bacteroides fragilis, Enterobacter cloacae, Enterococcus sp., Escherichia coli, Homo sapiens, Klebsiella pneumoniae, Moraxella catarrhalis, Mycobacterium tuberculosis, Mycobacterium tuberculosis variant bovis, Neisseria gonorrhoeae, Plasmodium falciparum, Pseudomonas aeruginosa, Staphylococcus aureus, Staphylococcus epidermidis, Stenotrophomonas maltophilia, Streptococcus pneumoniae]
Function: physiological function (PDF plays a critical role in mediating the maturation process of the nascent polypeptides partly due to the necessity of removing the N-formyl group to render nascent polypeptides available for cleavage of the N-terminal methionine residue by methionine amino peptidase) [Staphylococcus aureus, Bacillus subtilis, Escherichia coli, Homo sapiens, Enterobacter cloacae, Pseudomonas aeruginosa, Neisseria gonorrhoeae, Streptococcus pneumoniae, Klebsiella pneumoniae, Mycobacterium tuberculosis, Bacteroides fragilis, Moraxella catarrhalis, Staphylococcus epidermidis, Plasmodium falciparum, Mycobacterium tuberculosis variant bovis, Stenotrophomonas maltophilia, Enterococcus sp.]
Application: medicine (peptide deformylase is a therapeutic target for antibacterial drug discovery) [Staphylococcus aureus, Bacillus subtilis, Escherichia coli, Enterobacter cloacae, Pseudomonas aeruginosa, Neisseria gonorrhoeae, Streptococcus pneumoniae, Klebsiella pneumoniae, Bacteroides fragilis, Moraxella catarrhalis, Staphylococcus epidermidis, Mycobacterium tuberculosis variant bovis, Stenotrophomonas maltophilia, Enterococcus sp.]; medicine (peptide deformylase is a therapeutic target for tuberculosis) [Homo sapiens, Mycobacterium tuberculosis]
Names used: Staphylococcus aureus []; Bacillus subtilis []; Escherichia coli []; Homo sapiens []; Enterobacter cloacae []; Pseudomonas aeruginosa []; Neisseria gonorrhoeae []; Streptococcus pneumoniae []; Klebsiella pneumoniae []; Mycobacterium tuberculosis []; Bacteroides fragilis []; Moraxella catarrhalis []; Staphylococcus epidermidis []; Plasmodium falciparum []; Mycobacterium tuberculosis variant bovis []; Stenotrophomonas maltophilia []; Enterococcus sp. []

Yen, N.T.; Bogdanovic, X.; Palm, G.J.; Kuehl, O.; Hinrichs, W. Structure of the Ni(II) complex of Escherichia coli peptide deformylase and suggestions on deformylase activities depending on different metal(II) centres (2009), J. Biol. Inorg. Chem., 15, 195-201.
Organisms: Escherichia coli
Protein: def (P0A6K3)
Metals and ions: Co2+ (enzymatic activity of Escherichia coli PDF is retained after replacement of the active-site Fe2+ ion with Co2+); Fe2+ (the native enzyme contains iron); Ni2+ (enzymatic activity of Escherichia coli PDF is retained after replacement of the active-site Fe2+ ion with Ni2+, the activity of the protein is not affected by Ni2+ concentrations up to 0.1 mM); Zn2+ (the Zn2+-PDF complex shows 500fold decreased activity)
Inhibitors (-): Ni2+ (addition of 1 mM Ni2+ increases the PDF activity by 70%, with 20 mM Ni2+, the activity decreases by 23% compared with the low Ni2+ concentration)
Crystal structure: PDF of Escherichia coli with Ni2+ replacing the native Fe2+, hanging drop vapour diffusion method, using 20.5% (w/v) PEG 4000, 0.1 M sodium acetate, pH 4.0
Cloning: expressed in Escherichia coli BL21(DE3)pLysS cells
Purification: Poros 20 MC column chromatography and Poros 20 HQ column chromatography
Names used: Escherichia coli

Chikhi, A.; Bensegueni, A. In silico study of the selective inhibition of bacterial peptide deformylases by several drugs (2010), J. Proteomics Bioinform., 3, 61-65.
Organisms: Arabidopsis thaliana, Bacillus cereus, Escherichia coli, Homo sapiens
Protein: PDF1B (Q9FUZ2) [Arabidopsis thaliana]; def2 (Q819K2) [Bacillus cereus]; def (P0A6K3) [Escherichia coli]; PDF (Q9HBH1) [Homo sapiens]
Inhibitors (-): 1-(5-bromo-2-methyl-1H-indol-3-yl)-N-hydroxymethanamine [Arabidopsis thaliana, Bacillus cereus, Escherichia coli, Homo sapiens]; 1-[5-bromo-2-methyl-1-(phenylsulfonyl)-1H-indol-3-yl]-N-hydroxymethanamine [Arabidopsis thaliana, Bacillus cereus, Escherichia coli, Homo sapiens]; 2-(4-fluoro-1H-indol-3-yl)-N-hydroxyacetamide [Arabidopsis thaliana, Bacillus cereus, Escherichia coli, Homo sapiens]; 2-(5-bromo-1H-indol-3-yl)-N-hydroxyacetamide [Arabidopsis thaliana, Bacillus cereus, Escherichia coli, Homo sapiens]; 2-(5-bromo-2-methyl-1H-indol-3-yl)-N-hydroxyacetamide [Arabidopsis thaliana, Bacillus cereus, Escherichia coli, Homo sapiens]; 2-(5-chloro-1H-indol-3-yl)-N-hydroxyacetamide [Arabidopsis thaliana, Bacillus cereus, Escherichia coli, Homo sapiens]; 2-(5-fluoro-1H-indol-3-yl)-N-hydroxyacetamide [Arabidopsis thaliana, Bacillus cereus, Escherichia coli, Homo sapiens]; 2-(6-bromo-1H-indol-3-yl)-N-hydroxyacetamide [Arabidopsis thaliana, Bacillus cereus, Escherichia coli, Homo sapiens]; benzyl 5-bromo-3-[2-(hydroxyamino)-2-oxoethyl]-1H-indole-1-carboxylate [Arabidopsis thaliana, Bacillus cereus, Escherichia coli, Homo sapiens]; N-hydroxy-2-(1H-indol-3-yl)acetamide [Arabidopsis thaliana, Bacillus cereus, Escherichia coli, Homo sapiens]; N-hydroxy-2-(5-methoxy-1H-indol-3-yl)acetamide [Arabidopsis thaliana, Bacillus cereus, Escherichia coli, Homo sapiens]; N-[[5-bromo-2-methyl-1-(phenylsulfonyl)-1H-indol-3-yl]methyl]-N-hydroxyformamide [Arabidopsis thaliana, Bacillus cereus, Escherichia coli, Homo sapiens]
Names used: PDF1A [Homo sapiens]; PDF1B [Arabidopsis thaliana, Escherichia coli]; PDF2 [Bacillus cereus]

Lin, P.; Hu, T.; Hu, J.; Yu, W.; Han, C.; Zhang, J.; Qin, G.; Yu, K.; Gotz, F.; Shen, X.; Jiang, H.; Qu, D. Characterization of peptide deformylase homologs from Staphylococcus epidermidis (2010), Microbiology, 156, 3194-3202.
Organisms: Staphylococcus epidermidis
Protein: SERP0781 (Q5HPX6), def (Q5HQ78) (SERP0781 (Q5HPX6): isoform PDF-2; strain ATCC35984/RP62A; def (Q5HQ78): isoform PDF-1; strain ATCC35984/RP62A)
Natural substrates and products: N-formyl-L-methionine-polypeptide + H2O -> formate + L-methionine-polypeptide
Substrates and products: isoform PDF-2 exhibits no peptide deformylase activity; N-formyl-L-Met-L-Ala-L-Ser + H2O -> formate + L-Met-L-Ala-L-Ser
Metals and ions: Co2+ (Co2+-substituted isoform PDF-1 exhibits much higher enzymatic activity than that of Ni2+ and Zn2+ substituted PDF-1); Co2+-, Zn2+-, or Ni2+-substituted isoform PDF-2 exhibits no enzymatic activity; Ni2+ (isoform PDF-1 shows much weaker binding ability towards Ni2+ than towards Co2+ and Zn2+); Zn2+ (compared with Co2+-substituted PDF-1, the enzymatic activity of Zn2+-substituted PDF-1 shows a 4fold decrease, PDF-1 binds more Zn2+ (1.36 mol Zn per mol protein) than Co2+ (0.87 mol Co per mol protein), though the activity of Zn-PDF is much lower)
KM: 2.227 mM for N-formyl-L-Met-L-Ala-L-Ser (Co2+-substituted PDF-1, in 50 mM HEPES, pH 7.5, at 37°C)
kcat: 140 s-1 for N-formyl-L-Met-L-Ala-L-Ser (Co2+-substituted PDF-1, in 50 mM HEPES, pH 7.5, at 37°C)
kcat/KM: 63 mM-1 s-1 for N-formyl-L-Met-L-Ala-L-Ser (Co2+-substituted PDF-1, in 50 mM HEPES, pH 7.5, at 37°C)
Subunits: monomer (1 * 21800, gel filtration)
Molecular weight: 21800 Da (1 * 21800, gel filtration)
Crystal structure: Co2+-PDF1-complex hanging drop vapor diffusion method, using 0.2 M ammonium acetate, 0.1 M tri-sodium citrate dihydrate pH 5.6, and 30% (v/v) PEG 4000
Cloning: expressed in Escherichia coli BL21(DE3) cells
Purification: Ni-NTA column chromatography; Ni-NTA column chromatography, the purification buffers for PDFs expressed using Ni2+ fortified medium are compensated with 0.1 mM NiCl2 to avoid possible Ni2+ competition between Ni-NTA and PDFs
Names used: PDF-1 (isoform); PDF-2 (isoform without peptide deformylase activity)

Han, J.H.; Choi, Y.S.; Kim, W.J.; Jeon, Y.H.; Lee, S.K.; Lee, B.J.; Ryu, K.S. Codon optimization enhances protein expression of human peptide deformylase in E. coli (2010), Protein Expr. Purif., 70, 224-230.
Organisms: Homo sapiens
Natural substrates and products: N-formyl-L-methionine-polypeptide + H2O -> formate + L-methionine-polypeptide
Metals and ions: Co2+ (Co2+ is an optimal metal for increasing the activity of purified thioredoxin-fused PDF); Fe2+ (only Fe2+ and Co2+ ions are capable of supporting the enzyme activity of PDF); Zn2+ and Ni2+ are not capable of supporting the enzyme activity of PDF
Inhibitors (-): actinonin (efficient inhibitor); purified thioredoxin-fused PDF containing Fe2+ ion is inactivated during purification
Localisation: mitochondrion
Cloning: GST-tagged original PDF protein and thioredoxin-tagged original PDF are expressed in both Escherichia coli BL21 (DE3) and Rosetta (DE3) strains, respectively
Purification: glutathione Sepharose column chromatography and Ni Sepharose column chromatography
Names used: Homo sapiens

Nam, K.; Ham, J.; Priyadarshi, A.; Kim, E.; Chung, N.; Hwang, K. Insight into the antibacterial drug design and architectural mechanism of peptide recognition from the E. faecium peptide deformylase structure (2009), Proteins Struct. Funct. Bioinform., 74, 261-265.
Organisms: Enterococcus faecium
Protein: def (Q842S4)
Crystal structure: PDF in complex with malonic acid, sitting drop vapor diffusion method, using 2.0 M Na-malonic acid, pH 4.0, at 22°C
Cloning: expressed in Escherichia coli
Purification: HisTrap column chromatography and Superdex-200 gel filtration
Names used: Enterococcus faecium

Pereira-Castro, I.; Costa, L.T.; Amorim, A.; Azevedo, L. Transcriptional regulation of the human mitochondrial peptide deformylase (PDF) (2012), Biochem. Biophys. Res. Commun., 421, 825-831.
Organisms: Homo sapiens
Natural substrates and products: N-formyl-L-methionine polypeptide + H2O -> formate + methionine-polypeptide
Function: metabolism (peptide deformylase (PDF) is a protein of the N-terminal methionine excision pathway that removes formylmethionine from mitochondrial-encoded proteins. PDF is crucial in maintaining mitochondrial function)
Expression: up-regulated (enzyme expression is regulated by members of the Sp family of transcription factors, particularly by Sp1)
Localisation: mitochondrion
Source tissue: AGS cell; liver; placenta
Cloning: expressed in HEK-293 cells
Names used: Homo sapiens

Shi, W.; Ma, H.; Duan, Y.; Aubart, K.; Fang, Y.; Zonis, R.; Yang, L.; Hu, W. Design, synthesis and antibacterial activity of 3-methylenepyrrolidine formyl hydroxyamino derivatives as novel peptide deformylase inhibitors (2011), Bioorg. Med. Chem. Lett., 21, 1060-1063.
Organisms: Staphylococcus aureus, Staphylococcus aureus ATCC 25923, Staphylococcus aureus ATCC 29213, Staphylococcus aureus ATCC 43300, Staphylococcus epidermidis, Staphylococcus epidermidis ATCC 12228
Inhibitors (-): 1-(2-[[formyl(hydroxy)amino]methyl]hexanoyl)-4-methylidene-N,N-dimorpholin-4-yl-L-prolinamide [Staphylococcus aureus, Staphylococcus epidermidis]; 1-(3-cyclopentyl-2-[[formyl(hydroxy)amino]methyl]propanoyl)-4-methylidene-N,N-dimorpholin-4-yl-L-prolinamide [Staphylococcus aureus, Staphylococcus epidermidis]; actinonin [Staphylococcus aureus, Staphylococcus epidermidis]; BB-83698 [Staphylococcus aureus]; BB83698 [Staphylococcus aureus, Staphylococcus epidermidis]; Ciprofloxacin [Staphylococcus aureus, Staphylococcus epidermidis]; LBM415 [Staphylococcus aureus, Staphylococcus epidermidis]; linezolid [Staphylococcus aureus, Staphylococcus epidermidis]; N-(2-[[(2S)-2-[[1,3-bis(4-fluorophenyl)triazan-2-yl]carbonyl]-4-methylidenepyrrolidin-1-yl]carbonyl]hexyl)-N-hydroxyformamide [Staphylococcus aureus, Staphylococcus epidermidis]; N-(2-[[(2S)-2-[[1,3-bis(4-hydroxyphenyl)triazan-2-yl]carbonyl]-4-methylidenepyrrolidin-1-yl]carbonyl]hexyl)-N-hydroxyformamide [Staphylococcus aureus, Staphylococcus epidermidis]; N-(2-[[(2S)-2-[[1,3-bis(5-fluoro-1-oxidopyridin-2-yl)triazan-2-yl]carbonyl]-4-methylidenepyrrolidin-1-yl]carbonyl]hexyl)-N-hydroxyformamide [Staphylococcus aureus, Staphylococcus epidermidis]; N-(2-[[(2S)-2-[[1,3-bis(5-fluoropyridin-2-yl)triazan-2-yl]carbonyl]-4-methylidenepyrrolidin-1-yl]carbonyl]hexyl)-N-hydroxyformamide [Staphylococcus aureus, Staphylococcus epidermidis]; N-(2-[[(2S)-2-[[1,3-bis(5-methyl-1,3-thiazol-2-yl)triazan-2-yl]carbonyl]-4-methylidenepyrrolidin-1-yl]carbonyl]hexyl)-N-hydroxyformamide [Staphylococcus aureus, Staphylococcus epidermidis]; N-[2-(cyclopentylmethyl)-3-[(2S)-2-[(1,3-dicyclopropyltriazan-2-yl)carbonyl]-4-methylidenepyrrolidin-1-yl]-3-oxopropyl]-N-hydroxyformamide [Staphylococcus aureus, Staphylococcus epidermidis]; N-[2-([(2S)-2-[(1,3-diphenyltriazan-2-yl)carbonyl]-4-methylidenepyrrolidin-1-yl]carbonyl)hexyl]-N-hydroxyformamide [Staphylococcus aureus, Staphylococcus epidermidis]; N-[3-[(2S)-2-[[1,3-bis(4-fluorophenyl)triazan-2-yl]carbonyl]-4-methylidenepyrrolidin-1-yl]-2-(cyclopentylmethyl)-3-oxopropyl]-N-hydroxyformamide [Staphylococcus aureus, Staphylococcus epidermidis]; N-[3-[(2S)-2-[[1,3-bis(5-fluoro-1-oxidopyridin-2-yl)triazan-2-yl]carbonyl]-4-methylidenepyrrolidin-1-yl]-2-(cyclopentylmethyl)-3-oxopropyl]-N-hydroxyformamide [Staphylococcus aureus, Staphylococcus epidermidis]; N-[3-[(2S)-2-[[1,3-bis(5-fluoropyridin-2-yl)triazan-2-yl]carbonyl]-4-methylidenepyrrolidin-1-yl]-2-(cyclopentylmethyl)-3-oxopropyl]-N-hydroxyformamide [Staphylococcus aureus, Staphylococcus epidermidis]; N-[3-[(2S)-2-[[1,3-bis(5-methyl-1,3-thiazol-2-yl)triazan-2-yl]carbonyl]-4-methylidenepyrrolidin-1-yl]-2-(cyclopentylmethyl)-3-oxopropyl]-N-hydroxyformamide [Staphylococcus aureus, Staphylococcus epidermidis]; penicillin [Staphylococcus aureus, Staphylococcus epidermidis]; Vancomycin [Staphylococcus aureus, Staphylococcus epidermidis]
Names used: Staphylococcus aureus []; Staphylococcus epidermidis []

Axten, J.M.; Medina, J.R.; Blackledge, C.W.; Duquenne, C.; Grant, S.W.; Bobko, M.A.; Peng, T.; Miller, W.H.; Pinckney, T.; Gallagher, T.F.; Kulkarni, S.; Lewandowski, T.; Van Aller, G.S.; Zonis, R.; Ward, P.; Campobasso, N. Acylprolinamides: A new class of peptide deformylase inhibitors with in vivo antibacterial activity (2012), Bioorg. Med. Chem. Lett., 22, 4028-4032.
Organisms: Haemophilus influenzae, Staphylococcus aureus, Streptococcus pneumoniae
Natural substrates and products: N-formyl-L-methionine polypeptide + H2O -> formate + methionine-polypeptide [Staphylococcus aureus, Haemophilus influenzae, Streptococcus pneumoniae]
Inhibitors (-): 1-[(2R)-3-cyclopentyl-2-[[formyl(hydroxy)amino]methyl]propanoyl]-N-(2,2-dimethylpropanoyl)-L-prolinamide [Haemophilus influenzae, Staphylococcus aureus, Streptococcus pneumoniae]; 1-[(2R)-3-cyclopentyl-2-[[formyl(hydroxy)amino]methyl]propanoyl]-N-(2-methylpropanoyl)-L-prolinamide [Haemophilus influenzae, Staphylococcus aureus, Streptococcus pneumoniae]; 1-[(2R)-3-cyclopentyl-2-[[formyl(hydroxy)amino]methyl]propanoyl]-N-(3-methylbutanoyl)-L-prolinamide [Haemophilus influenzae, Staphylococcus aureus, Streptococcus pneumoniae]; 1-[(2R)-3-cyclopentyl-2-[[formyl(hydroxy)amino]methyl]propanoyl]-N-(cyclopropylcarbonyl)-L-prolinamide [Haemophilus influenzae, Staphylococcus aureus, Streptococcus pneumoniae]; 1-[(2R)-3-cyclopentyl-2-[[formyl(hydroxy)amino]methyl]propanoyl]-N-(ethoxycarbonyl)-L-prolinamide [Haemophilus influenzae, Staphylococcus aureus, Streptococcus pneumoniae]; 1-[(2R)-3-cyclopentyl-2-[[formyl(hydroxy)amino]methyl]propanoyl]-N-(ethylcarbamoyl)-L-prolinamide [Haemophilus influenzae, Staphylococcus aureus, Streptococcus pneumoniae]; 1-[(2R)-3-cyclopentyl-2-[[formyl(hydroxy)amino]methyl]propanoyl]-N-(methoxyacetyl)-L-prolinamide [Haemophilus influenzae, Staphylococcus aureus, Streptococcus pneumoniae]; 1-[(2R)-3-cyclopentyl-2-[[formyl(hydroxy)amino]methyl]propanoyl]-N-(methoxycarbonyl)-L-prolinamide [Haemophilus influenzae, Staphylococcus aureus, Streptococcus pneumoniae]; 1-[(2R)-3-cyclopentyl-2-[[formyl(hydroxy)amino]methyl]propanoyl]-N-(methylcarbamoyl)-L-prolinamide [Haemophilus influenzae, Staphylococcus aureus, Streptococcus pneumoniae]; 1-[(2R)-3-cyclopentyl-2-[[formyl(hydroxy)amino]methyl]propanoyl]-N-(prop-2-en-1-ylcarbamoyl)-L-prolinamide [Haemophilus influenzae, Staphylococcus aureus, Streptococcus pneumoniae]; 1-[(2R)-3-cyclopentyl-2-[[formyl(hydroxy)amino]methyl]propanoyl]-N-[(2-hydroxyethyl)carbamoyl]-L-prolinamide [Haemophilus influenzae, Staphylococcus aureus, Streptococcus pneumoniae]; 1-[(2R)-3-cyclopentyl-2-[[formyl(hydroxy)amino]methyl]propanoyl]-N-[(3-hydroxypropyl)carbamoyl]-L-prolinamide [Haemophilus influenzae, Staphylococcus aureus, Streptococcus pneumoniae]; 1-[(2R)-3-cyclopentyl-2-[[formyl(hydroxy)amino]methyl]propanoyl]-N-[(3-phenylpropyl)carbamoyl]-L-prolinamide [Haemophilus influenzae, Staphylococcus aureus, Streptococcus pneumoniae]; 1-[(2R)-3-cyclopentyl-2-[[formyl(hydroxy)amino]methyl]propanoyl]-N-[(cyclopentyloxy)carbonyl]-L-prolinamide [Haemophilus influenzae, Staphylococcus aureus, Streptococcus pneumoniae]; 1-[(2R)-3-cyclopentyl-2-[[formyl(hydroxy)amino]methyl]propanoyl]-N-[(propan-2-yloxy)carbonyl]-L-prolinamide [Haemophilus influenzae, Staphylococcus aureus, Streptococcus pneumoniae]; 1-[(2R)-3-cyclopentyl-2-[[formyl(hydroxy)amino]methyl]propanoyl]-N-[(tetrahydro-2H-pyran-4-yloxy)carbonyl]-L-prolinamide [Haemophilus influenzae, Staphylococcus aureus, Streptococcus pneumoniae]; 1-[(2R)-3-cyclopentyl-2-[[formyl(hydroxy)amino]methyl]propanoyl]-N-[[2-(1H-imidazol-4-yl)ethyl]carbamoyl]-L-prolinamide [Haemophilus influenzae, Staphylococcus aureus, Streptococcus pneumoniae]; 1-[(2R)-3-cyclopentyl-2-[[formyl(hydroxy)amino]methyl]propanoyl]-N-[[2-(pyrazin-2-yl)ethyl]carbamoyl]-L-prolinamide [Haemophilus influenzae, Staphylococcus aureus, Streptococcus pneumoniae]; 1-[(2R)-3-cyclopentyl-2-[[formyl(hydroxy)amino]methyl]propanoyl]-N-[[2-(pyridin-2-yl)ethyl]carbamoyl]-L-prolinamide [Haemophilus influenzae, Staphylococcus aureus, Streptococcus pneumoniae]; 1-[(2R)-3-cyclopentyl-2-[[formyl(hydroxy)amino]methyl]propanoyl]-N-[[2-(pyridin-3-yl)ethyl]carbamoyl]-L-prolinamide [Haemophilus influenzae, Staphylococcus aureus, Streptococcus pneumoniae]; 1-[(2R)-3-cyclopentyl-2-[[formyl(hydroxy)amino]methyl]propanoyl]-N-[[2-(pyridin-4-yl)ethyl]carbamoyl]-L-prolinamide [Haemophilus influenzae, Staphylococcus aureus, Streptococcus pneumoniae]; 2-phenylethanamine [Haemophilus influenzae, Staphylococcus aureus, Streptococcus pneumoniae]; BB-83698 [Haemophilus influenzae, Staphylococcus aureus, Streptococcus pneumoniae]